okaramine B
Ixodes scapularis, Comparative Toxicogenomics Database, MeSH C416703

Effects on cell and tissue processes:
- [okaramine B results in increased positive regulation of anion channel activity] which results in increased extracellularly glutamate-gated chloride channel activity, in Oocytes (PMID 29957333)
- okaramine B results in increased positive regulation of anion channel activity, in Oocytes (PMID 29957333)
